Target: MORC1
Organism: Homo sapiens
Identifier: Q86VD1
Protein name: MORC family CW-type zinc finger protein 1

Regulation collected from pathway and interaction resources:
E2F4 (Transcription factor E2F4) regulates transcription of MORC1 [HTRIdb; PMID 17531812]

Intercellular roles and location: intracellular